Automatic matches of the figure's words to Homo sapiens gene names (unchecked): MYD88, TLR4, IL1B, SOCS3, STAT3

Caption: Schematic representation of MSCs overexpressing ACE2 favorably ameliorate LPS-induced inflammatory injury in mammary epithelial cells (Charting with BioRender.com software). 1 µg/mL of LPS concentration treated with EpH4-Ev for 9 h caused significant cell injury, activated MAPK/NF-κB signaling pathway, promoted the release of inflammatory factors TNF-α, IL-Iβ, IL-6, iNOS, inhibited cell proliferation, promoted apoptosis, disrupted blood-milk barrier and aggravated mammary epithelial cells injury. Co-culture with MSC, MSC-GFP or MSC-ACE2 reversed LPS-induced mammary epithelial cells injury, inhibited MAPK/NF-κB signaling pathway, activated IL-10/STAT3/SOCS3 signaling pathway, promoted cells proliferation, inhibited apoptosis, promoted tight junction protein expression and promoted blood-milk barrier repair, and MSC-ACE2 showed better anti-inflammatory and anti-injury effects than MSC and MSC-GFP.
Paper: Mesenchymal Stem Cells Overexpressing ACE2 Favorably Ameliorate LPS-Induced Inflammatory Injury in Mammary Epithelial Cells. Shuping Yan, et al. Front Immunol. 2021;12:796744. PMC8795506, F9
Pathway figure: Mesenchymal Stem Cells Overexpressing ACE2 Favorably Ameliorate LPS-Induced Inflammatory Injury in Mammary Epithelial Cells
